Diagram showing the various effects as well as the different pathways activated by ouabain in ADPKD cells
On the Many Actions of Ouabain: Pro-Cystogenic Effects in Autosomal Dominant Polycystic Kidney Disease. Jessica Venugopal, et al. Molecules. 2017 May;22(5):729. PMC5688955, F1

Diagram showing the various effects as well as the different pathways activated by ouabain in ADPKD cells. Ouabain induced and NKA mediated signaling controls ADPKD cell proliferation via the Src-MEK-ERK pathway and cell death via stimulating the intrinsic apoptotic pathway. This effect of ouabain creates a disbalance that favors cell growth, one of the hallmarks of ADPKD cystogenesis. In addition, ouabain stimulates the cAMP dependent secretion of Cl− in the cells by activating the CFTR. This, along with a small reduction in NKA function that lessens Na+ reabsorption at the basolateral membrane of the cells, favors epithelial secretion over reabsorption, which helps maintain cyst growth. Also, ouabain induces cell de-differentiation and changes in the expression of adhesion proteins in ADPKD cells, via intracellular pathways that are not yet well characterized. O, ouabain, (α and β) subunits of the Na-K-ATPase. See the text for additional definitions.

Text mining of the figure suggests these Homo sapiens genes: CFTR, BAX, SRC, EGFR
